PPP1R35 (Homo sapiens): relations recorded in Comparative Toxicogenomics Database

PPP1R35 is affected by FR900359 [PMID 37730182]; acrylamide [PMID 32763439]; aristolochic acid A [PMID 33212167]; benzo[a]pyrene [PMID 21632981, 27901495]; bisphenol A [PMID 25181051, 30903817]; carbamazepine [PMID 25979313]; cobalt dichloride [PMID 19320972]; copper(II) sulfate [PMID 19549813]; doxorubicin [PMID 29803840]; hydrogen peroxide [PMID 20044591]; ozone [PMID 35430440].